VPH2 (SGD:S000001602)
GO-CAM causal activity model. Organism: Saccharomyces cerevisiae S288C.

Annotated activities:
- VPH2 acts in vacuolar acidification [mutant phenotype: PMID 1628805]
- VPH2 has no recorded molecular function [no data found: GO_REF:0000015]
- VPH2 acts in vacuolar proton-transporting V-type ATPase complex assembly [mutant phenotype: PMID 9325326]
Other statements:
- VPH2 (located in endoplasmic reticulum membrane) [direct assay: PMID 9325326]
- VPH2 (located in endoplasmic reticulum) [high throughput direct assay: PMID 26928762]
- VPH2 (part of Vma12-Vma22 assembly complex) [physical interaction: PMID 9660861]